Enzyme: fumitremorgin C synthase
EC 1.14.19.71
Class: Oxidoreductases > Acting on paired donors, with incorporation or reduction of molecular oxygen > With oxidation of a pair of donors resulting in the reduction of O2 to two molecules of water
Systematic name: tryprostatin A,[reduced NADPH---hemoprotein reductase]:oxygen oxidoreductase
Also called: ftmE (gene name)

Reaction:
  tryprostatin A + [reduced NADPH---hemoprotein reductase] + O2 = fumitremorgin C + [oxidized NADPH---hemoprotein reductase] + 2 H2O

Reactions in KEGG:
  Tryprostatin A + [Reduced NADPH---hemoprotein reductase] + Oxygen <=> Fumitremorgin C + [Oxidized NADPH---hemoprotein reductase] + 2 H2O (R10416)

Substrates:
  tryprostatin A; [reduced NADPH---hemoprotein reductase]; O2

Products:
  fumitremorgin C; [oxidized NADPH---hemoprotein reductase]; H2O

Pathways:
  Staurosporine biosynthesis (map00404)
  Metabolic pathways (map01100)
  Biosynthesis of secondary metabolites (map01110)

Comment:
  A cytochrome P-450 (heme-thiolate) protein. The protein from the fungus Aspergillus fumigatus also has activity with tryprostatin B forming demethoxyfumitremorgin C. Involved in the biosynthetic pathways of several indole alkaloids such as fumitremorgins and verruculogen.

Orthologs:
  fumitremorgin C synthase (FTME, CYP5066A, K17827)

History:
  EC 1.14.19.71 created 2013 as EC 1.14.21.10, transferred 2018 to EC 1.14.19.71

References:
  Kato N et al. Identification of cytochrome P450s required for fumitremorgin biosynthesis in Aspergillus fumigatus. Chembiochem 10:920-8 (2009) PMID:19226505
